SNORD114-9 (Homo sapiens): relations recorded in Comparative Toxicogenomics Database

SNORD114-9 is affected by methylisothiazolinone [PMID 31629900].